AMP biosynthesis via salvage pathway in Streptococcus pyogenes serotype M5 (strain Manfredo)

Class: Purine metabolism

Sub-pathway: AMP from ADP
Step 1 of 1: Adenylate kinase, gene adk (SpyM50065), UniProt A2RC35, EC 2.7.4.3
  AMP + ATP = 2 ADP [RHEA:12973]
  Location: Cytoplasm
  Function: Catalyzes the reversible transfer of the terminal phosphate group between ATP and AMP. Plays an important role in cellular energy homeostasis and in adenine nucleotide metabolism.
  Evidence for the pathway: by sequence model

Sub-pathway: AMP from adenine
Step 1 of 1: Adenine phosphoribosyltransferase, gene apt (SpyM51079), UniProt A2REX9, EC 2.4.2.7
  AMP + diphosphate = 5-phospho-alpha-D-ribose 1-diphosphate + adenine [RHEA:16609]
  Location: Cytoplasm
  Function: Catalyzes a salvage reaction resulting in the formation of AMP, that is energically less costly than de novo synthesis.
  Evidence for the pathway: by sequence model
